Therapeutic approaches for cardiac regeneration and repair
Therapeutic approaches for cardiac regeneration and repair. Hisayuki Hashimoto, et al. Nat Rev Cardiol. 2018 Oct;15(10):585-600. PMC6241533, Fig. 4 |

Approaches targeting endogenous cardiac regeneration (green boxes) involve activating the proliferation of endogenous cardiomyocytes and targeting the cardiac fibrotic response. Cardiomyocyte proliferation can be induced by overexpressing cell cycle-related genes or by inhibiting cell cycle suppressors such as the transcription factor homeobox protein MEIS1 or the Hippo signalling pathway (red boxes). Alternatively, approaches to mimic the neonatal cardiac environment by exposure to hypoxia or mechanical unloading or by providing the extracellular matrix protein agrin also evoke cardiomyocyte proliferation. Transforming growth factor-β1 (TGFβ1) and angiotensin have a pivotal role in inducing cardiac fibroblast differentiation into myofibroblasts during cardiac injury, thereby inducing cardiac fibrosis. Additionally, other cell lineages are proposed to transdifferentiate into myofibroblasts. The renin-angiotensin-aldosterone system (RAAS) and the WNT signalling pathway also contribute to cardiac fibrosis. These fibrotic processes (blue boxes) can be targeted to attenuate cardiac remodelling. The dashed arrows indicate incompletely understood mechanisms.

Automatic matches of the figure's words to Homo sapiens gene names (unchecked): AGRN, WNT9B, WNT10A, WNT5B, TGFB1, WNT8A, WNT8B, MEIS1, WNT1, WNT9A, WNT16, WNT4, WNT7A, WNT7B, WNT2B, WNT6, WNT10B, WNT11, WNT3A, WNT3, WNT5A, WNT2
